# 8,11,14-Eicosatrienoyl-CoA
KEGG compound C03595
Also called: 8,11,14-Icosatrienoyl-CoA; (8Z,11Z,14Z)-Icosatrienoyl-CoA; (8Z,11Z,14Z)-Icosa-8,11,14-trienoyl-CoA

## Properties
  Formula: C41H68N7O17P3S
  Exact mass: 1055.3605
  Mol weight: 1056.00

## Reactions
  8,11,14-Eicosatrienoyl-CoA + H2O <=> CoA + Dihomo-gamma-linolenate (R08182, EC 3.1.2.2)
  8,11,14-Eicosatrienoyl-CoA + 2 Ferrocytochrome b5 + Oxygen + 2 H+ <=> Arachidonyl-CoA + 2 Ferricytochrome b5 + 2 H2O (R11059, EC 1.14.19.44)
  (11Z,14Z)-Icosadienoyl-CoA + 2 Ferrocytochrome b5 + Oxygen + 2 H+ <=> 8,11,14-Eicosatrienoyl-CoA + 2 Ferricytochrome b5 + 2 H2O (R12171, EC 1.14.19.3)

## Pathways
  Biosynthesis of unsaturated fatty acids (map01040)
  Fatty acid metabolism (map01212)

## Classification
  Lipids > FA  Fatty acyls > FA07 Fatty esters > FA0705 Fatty acyl CoAs

## Cross-references
  PubChem: 6386
  ChEBI: 27979
  LIPIDMAPS: LMFA07050285
  J-GLOBAL: J2.743.021J
